Caption: Schematic of miRNA transfer by exosomes. MiRNA overexpression is induced in a cell via transfection with an miRNA expression vector. MiRNAs are then selectively incorporated into the intraluminal vesicles of multivesicular bodies (MVBs). Exosomes containing miRNAs are derived from the MVBs and may be released into the extracellular environment via either fusion of MVBs with the cell surface or the budding pathway. Exosomes then may bind to the plasma membrane of a target cell. Recruited exosomes may either fuse directly with the plasma membrane or first be endocytosed and then fuse with the delimiting membrane of an endocytic compartment. Both fusionpathways result in delivery of the exosomal miRNAs to the cytoplasm of the target cell, where it may associate with and silence corresponding mRNA.
Paper: Targeting miRNAs for Pancreatic Cancer Therapy. Min Shi, et al. Curr Pharm Des. ;20(33):5279-5286. PMC4113604, F2
Pathway figure: Schematic of miRNA transfer by exosomes
